EC 3.1.1.73: feruloyl esterase (BRENDA) (part 1 of 13)
Reaction: feruloyl-polysaccharide + H2O = ferulate + Polysaccharide
Class: Hydrolases > Acting on ester bonds > Carboxylic-ester hydrolases
Synonyms: More, carboxylic ester hydrolase, esterase A, 4-hydroxy-3-methoxycinnamic acid esterase, feruloyl/p-coumaroyl esterase, ferulic acid esterase, ferulic acid esterase A, ferulic acid esterase B, FAEB, acetyl/ferulic acid esterase, phenolic acid esterase, hydroxycinnamoyl esterase, hemicellulase acessory enzymes, cinnamoyl ester hydrolase, cinnAE, FAEA, FAE-I, FAE-II, FAE-III, cellulosome multi-enzyme complex, cellulosome xylanase Z feruloyl esterase, xylan-degrading enzyme system, Cinnamoyl esterase, EstA, Feruloylesterase, XYLD, CE1, Est1, xylanase 10B, Xyn10B, xylanase Z, FAE_XynZ, FoFAE-I, cinnamic acid hydrolases, AnFaeA, feruloyl esterase B, StFaeC, FoFaeA, FoFaeB, StFaeB, TsFaeC, xylanase 10, feruloyl esterase A, FAE-PL, AwFAE, FoFAE, AnFAE, FAE-B, FAE-A, AN1772.2, type B FAE, PSHAa1385, PSHAa enzyme, FoFaeII, FAE-C, ferulic acid esterase C, FoFaeI, AoFaeC, AwFAEA, FAE-D, ferulic acid esterase D, AnFAEB, CinI, CinII, XynZ, FoFAE-II, Fae-1, NcFaeD-3.544, PfFaeB, XLYD, CjXYLD, StFAE-A, TsFaeA, TsFaeB, StFAE, FAE, feruloyl esterase, FE, cinnamic acid hydrolase, FA esterase, FaeC, XYLD esterase, FeE, FAE-2, xylanase-ferulic acid esterase, Xyn10D-Fae1A, Est1E, cinnamic acid esterase, FaeD-3.544, BioH, NcFaeB, Fee1B, Fae1A, FaeD, FaeT, type A feruloyl esterase, EstF27, FAE1, Tvmz2a, AuFaeA, A.O.1, A.O.2, A.O.3, A.O.4, A.O.5, A.O.6, A.O.7, A.O.8, A.O.9, A.O.11, A.O.12, A.O.13, AfFaeA, AoFaeB, FAE B, FAE2, Lp_0796, FAE3, FAE4, FAE5, FAE6, FAE7, PeFaeA, type A FAE, AusFaeA, AtFAE-1, AtFAE-2, AtFAE-3, type B ferulic acid esterase, Tvms10a, XM 001217492, FaeI, FaeD1, SCHCODRAFT_61055, FaeD2, SCHCODRAFT_60993, KX091144, AO090701000884, FaeB1, R18, TH2-18, FAEA1, FAEA2, FAEB2, FAE68, FAE125, FAE7262
MetaCyc pathways: cellulose and hemicellulose degradation (cellulolosome); chlorogenic acid degradation; geranyl acetate biosynthesis
BRENDA pathways: non-pathway related

Faulds, C.B.; Williamson, G. The purification and characterization of 4-hydroxy-3-methoxycinnamic (ferulic) acid esterase from Streptomyces olivochromogenes (1991), J. Gen. Microbiol., 137, 2339-2345.
Organisms: Aspergillus niger, Schizophyllum commune, Neocallimastix sp., Streptomyces olivochromogenes, Streptomyces olivochromogenes NRCC 2258
Protein: rumen fungus, MC-2 [Neocallimastix sp.]; NRCC 2258 [Streptomyces olivochromogenes, Streptomyces olivochromogenes NRCC 2258]
Natural substrates and products: feruloyl-polysaccharide + H2O -> ferulate + polysaccharide [Aspergillus niger, Streptomyces olivochromogenes, Schizophyllum commune, Neocallimastix sp., Streptomyces olivochromogenes NRCC 2258]
Substrates and products: cinnamic acid methyl ester + H2O -> cinnamic acid + methanol [Aspergillus niger, Neocallimastix sp.]; de-starched wheat bran + H2O -> ferulic acid + ? [Aspergillus niger]; de-starched wheat bran + H2O -> ferulic acid + ? (purified enzyme releases ferulic acid only in presence of xylanase) [Streptomyces olivochromogenes, Schizophyllum commune, Streptomyces olivochromogenes NRCC 2258]; ferulic acid methyl ester + H2O -> ferulic acid + methanol [Aspergillus niger, Streptomyces olivochromogenes, Neocallimastix sp., Streptomyces olivochromogenes NRCC 2258]
KM: 1.86 mM for methyl ferulate [Streptomyces olivochromogenes]
Specific activity: 0.19 µmol/min/mg (methyl ferulate as substrate) [Streptomyces olivochromogenes]; 1.51 µmol/min/mg (de-starched wheat bran as substrate) [Streptomyces olivochromogenes]
Localisation: extracellular [Streptomyces olivochromogenes, Neocallimastix sp.]
Subunits: monomer [Neocallimastix sp.]; monomer (1 * 29000, SDS-PAGE) [Streptomyces olivochromogenes]
Molecular weight: 29000 Da (gel filtration) [Streptomyces olivochromogenes]
pH optimum: 5.5 (methyl ferulate as substrate) [Streptomyces olivochromogenes]; 7.5 [Neocallimastix sp.]
Temperature optimum: 30 °C (methyl ferulate as substrate) [Streptomyces olivochromogenes]; 50 °C [Neocallimastix sp.]
Temperature range: 20-70 °C [Aspergillus niger, Streptomyces olivochromogenes]
Storage: -20°C, pH 7, enzyme loses activity over 24 h even in presence of EDTA, DTT, Mg2+ and Ca2+, additives which stabilizes the enzyme during purification [Streptomyces olivochromogenes]; 4°C, pH 7, enzyme loses activity over 24 h even in presence of EDTA, DTT, Mg2+ and Ca2+, additives which stabilizes the enzyme during purification [Streptomyces olivochromogenes]
Names used: 4-hydroxy-3-methoxycinnamic acid esterase [Streptomyces olivochromogenes]

Castanares, A.; Wood, T.M. Purification and characterization of a feruloyl/p-coumaroyl esterase from solid-state cultures of the aerobic fungus Penicillium pinophilum (1992), Biochem. Soc. Trans., 20, 275S.
Organisms: Schizophyllum commune, Talaromyces pinophilus
Protein: CMI 87160 ii [Talaromyces pinophilus]
Natural substrates and products: feruloyl xylooligosaccharide + H2O -> ferulic acid + xylooligosaccharide [Talaromyces pinophilus]; feruloyl-polysaccharide + H2O -> ferulate + polysaccharide [Schizophyllum commune, Talaromyces pinophilus]; feruloyloligosaccharide cell wall fragments + H2O -> ferulic acid + oligosaccharide cell wall fragments [Schizophyllum commune]
Substrates and products: acetylxylan + H2O -> acetic acid + ? [Talaromyces pinophilus]; de-starched wheat bran + H2O -> ferulic acid + ? [Schizophyllum commune, Talaromyces pinophilus]; p-coumaric acid methyl ester + H2O -> p-coumaric acid + methanol [Talaromyces pinophilus]; p-nitrophenyl acetate + H2O -> p-nitrophenol + acetate [Talaromyces pinophilus]; xylan polysaccharide + H2O -> ferulic acid + p-coumaric acid [Talaromyces pinophilus]
KM: 0.139 mM for methyl ferulate [Talaromyces pinophilus]
Specific activity: 28.6 µmol/min/mg [Talaromyces pinophilus]
Localisation: extracellular [Talaromyces pinophilus]
Subunits: monomer (1 * 57000, SDS-PAGE) [Talaromyces pinophilus]
Molecular weight: 57000 Da (SDS-PAGE) [Talaromyces pinophilus]
pH optimum: 6 (methyl ferulate as substrate) [Talaromyces pinophilus]
Temperature optimum: 55 °C (methyl ferulate as substrate) [Talaromyces pinophilus]
Temperature range: 37-55 °C [Talaromyces pinophilus]
Thermal stability: 37-60 °C (purified enzyme is stable over the range 37-55°C for up to 8h, but loses activity rapidly at temperatures above 60°C) [Talaromyces pinophilus]
Application: degradation (the esterase capable to release phenolic acids from intact polymers, degradation may be of interest for industries wishing to effect the controlled degradation of plant cell walls) [Talaromyces pinophilus]

Castanares, A.; McCrae, S.I.; Wood, T.M. Purification and properties of a feruloyl/p-coumaroyl esterase from the fungus Penicillium pinophilum (1992), Enzyme Microb. Technol., 14, 875-884.
Organisms: Aspergillus awamori, Aspergillus oryzae, Schizophyllum commune, Streptomyces olivochromogenes, Neocallimastix sp., Talaromyces pinophilus
Protein: rumen fungus, MC-2 [Neocallimastix sp.]; CMI 87160 ii [Talaromyces pinophilus]
Natural substrates and products: feruloyl xylooligosaccharide + H2O -> ferulic acid + xylooligosaccharide [Aspergillus awamori]; feruloyl xylooligosaccharide + H2O -> ferulic acid + xylooligosaccharide (only feruloylated xylooligomers with specific structures are substrates) [Talaromyces pinophilus]; feruloyl xylooligosaccharide + H2O -> ferulic acid + xylooligosaccharide (esterified xylooligomers generated by xylanase action) [Streptomyces olivochromogenes, Aspergillus oryzae, Neocallimastix sp.]; feruloyl-polysaccharide + H2O -> ferulate + polysaccharide [Streptomyces olivochromogenes, Aspergillus oryzae, Schizophyllum commune, Aspergillus awamori, Talaromyces pinophilus, Neocallimastix sp.]; italian rye gras cell walls + H2O -> ferulic acid + p-coumaric acid + ? [Aspergillus awamori, Talaromyces pinophilus]
Substrates and products: 1-naphthyl acetate + H2O -> acetic acid + 1-naphthol [Aspergillus awamori, Talaromyces pinophilus]; acetylxylan + H2O -> acetic acid + ? [Aspergillus awamori, Talaromyces pinophilus]; de-starched wheat bran + H2O -> ferulic acid + ? [Streptomyces olivochromogenes, Schizophyllum commune, Talaromyces pinophilus]; ferulic acid methyl ester + H2O -> ferulic acid + methanol [Streptomyces olivochromogenes, Aspergillus awamori, Talaromyces pinophilus, Neocallimastix sp.]; no capacity to release ferulic and p-coumaric acid from grass cell wall preparations in absence of other xylanolytic enzymes, methyl umbelliferyltrimethyl ammonium cinnamate is no substrate [Talaromyces pinophilus]; O-5-O-[(E)-feruloyl]-alpha-L-arabinofuranosyl-(1-3)-O-beta-D-xylopyranosyl-(1-4)-D-xylopyranose + H2O -> ferulic acid + alpha-L-arabinofuranosyl-(1-3)-O-beta-D-xylopyranosyl-(1-4)-D-xylopyranose (FAXX) [Aspergillus awamori, Neocallimastix sp.]; O-5-O-[(E)-p-coumaroyl]-alpha-L-arabinofuranosyl-(1-3)-O-beta-D-xylopyranosyl-(1-4)-D-xylopyranose + H2O -> p-coumaric acid + alpha-L-arabinofuranosyl-(1-3)-O-beta-D-xylopyranosyl-(1-4)-D-xylopyranose (PAXX) [Neocallimastix sp.]; p-coumaric acid methyl ester + H2O -> p-coumaric acid + methanol [Streptomyces olivochromogenes, Aspergillus awamori, Talaromyces pinophilus]; p-nitrophenyl acetate + H2O -> p-nitrophenol + acetate [Aspergillus awamori, Talaromyces pinophilus]; xylan polysaccharide + H2O -> ferulic acid + p-coumaric acid [Aspergillus oryzae, Aspergillus awamori]; xylan polysaccharide + H2O -> ferulic acid + p-coumaric acid (water-soluble wheat straw xylan, enzyme is extremely active on esterified xylan polysaccharide) [Talaromyces pinophilus]
Metals and ions: Ag2+ (stimulates activity) [Talaromyces pinophilus]; Ca2+ (stimulates activity) [Talaromyces pinophilus]; Mg2+ (stimulates activity) [Talaromyces pinophilus]; Zn2+ (stimulates activity) [Talaromyces pinophilus]
Activators (+): EDTA (1 mM markedly increases activity, 5 mM slightly inhibitory) [Talaromyces pinophilus]
Inhibitors (-): Cu2+ [Talaromyces pinophilus]; ethanol (slightly inhibitory at a concentration of 10%) [Talaromyces pinophilus]; Fe2+ [Aspergillus awamori, Talaromyces pinophilus]
KM: 0.08 mM for p-coumaric acid methyl ester [Talaromyces pinophilus]; 0.14 mM for ferulic acid methyl ester [Talaromyces pinophilus]; 1.86 mM for methyl ferulate [Streptomyces olivochromogenes]
Specific activity: 28.4 µmol/min/mg (ferulic acid methyl ester as substrate) [Talaromyces pinophilus]; 33.7 µmol/min/mg (p-coumaric acid methyl ester) [Talaromyces pinophilus]
Localisation: extracellular [Streptomyces olivochromogenes, Aspergillus awamori, Talaromyces pinophilus, Neocallimastix sp.]
Subunits: monomer [Aspergillus awamori, Neocallimastix sp.]; monomer (1 * 29000, SDS-PAGE) [Streptomyces olivochromogenes]; monomer (1 * 57000, SDS-PAGE) [Talaromyces pinophilus]
Molecular weight: 11000 Da [Neocallimastix sp.]; 29000 Da [Streptomyces olivochromogenes]; 57000 Da (SDS-PAGE) [Talaromyces pinophilus]
pH optimum: 6 [Talaromyces pinophilus]
Temperature optimum: 55 °C (methyl ester of ferulic acid or methyl ester of p-coumaric acid as substrate) [Talaromyces pinophilus]
Temperature range: 37-70 °C [Talaromyces pinophilus]
Thermal stability: 37-55 °C (very stable in this range for up to 8h, at 55°C for 24 h and at 60°C for 2 h still retains 20% original activity, inactive at 60°C for 4 h) [Talaromyces pinophilus]; 37-60 °C [Talaromyces pinophilus]
Application: degradation (selective modification of xylans, degradation may be commercially important) [Talaromyces pinophilus]

Borneman, W.S.; Ljungdahl, L.G.; Hartley, R.D.; Akin, D.E. Purification and partial characterization of two feruloyl esterases from the anaerobic fungus Neocallimastix strain MC-2 (1992), Appl. Environ. Microbiol., 58, 3762-3766.
Organisms: Aspergillus niger, Schizophyllum commune, Streptomyces olivochromogenes, Neocallimastix sp.
Protein: 2 extracellular feruloyl esterases, FAE-I and FAE-II; rumen fungus, MC-2 [Neocallimastix sp.]
Natural substrates and products: feruloyl-polysaccharide + H2O -> ferulate + polysaccharide [Aspergillus niger, Streptomyces olivochromogenes, Schizophyllum commune, Neocallimastix sp.]
Substrates and products: 5-O-[(E)-feruloyl]-[O-beta-D-xylopyranosyl-(1-2)]-O-alpha-L-arabinofuranosyl-[1-3]-O-beta-D-xylopyranosyl-(1-4)-D-xylopyranose + H2O -> ferulic acid + O-beta-D-xylopyranosyl-(1-2)-O-alpha-L-arabinofuranosyl-(1-3)-O-beta-D-xylopyranosyl-(1-4)-D-xylopyranose (FAX3-I) [Neocallimastix sp.]; de-starched wheat bran + H2O -> ferulic acid + ? [Aspergillus niger, Streptomyces olivochromogenes, Schizophyllum commune]; ferulic acid methyl ester + H2O -> ferulic acid + methanol [Aspergillus niger, Streptomyces olivochromogenes, Neocallimastix sp.]; O-5-O-[(E)-feruloyl]-alpha-L-arabinofuranosyl-(1-3)-O-beta-D-xylopyranosyl-(1-4)-D-xylopyranose + H2O -> ferulic acid + alpha-L-arabinofuranosyl-(1-3)-O-beta-D-xylopyranosyl-(1-4)-D-xylopyranose (FAXX) [Neocallimastix sp.]; O-5-O-[(E)-p-coumaroyl]-alpha-L-arabinofuranosyl-(1-3)-O-beta-D-xylopyranosyl-(1-4)-D-xylopyranose + H2O -> p-coumaric acid + alpha-L-arabinofuranosyl-(1-3)-O-beta-D-xylopyranosyl-(1-4)-D-xylopyranose (PAXX) [Neocallimastix sp.]; O-beta-D-xylopyranosyl-(1-4)-O-[5-O-[(E)-feruloyl]-alpha-L-arabinofuranosyl-(1-3)]-O-beta-D-xylopyranosyl-(1-4)-D-xylopyranose + H2O -> ferulic acid + O-beta-D-xylopyranosyl-(1-4)-[O-alpha-L-arabinofuranosyl-(1-3)]-O-beta-D-xylopyranosyl-(1-4)-D-xylopyranose (FAX3-II) [Neocallimastix sp.]
KM: 0.0096 mM for O-5-O-[(E)-feruloyl]-alpha-L-arabinofuranosyl-(1-3)-O-beta-D-xylopyranosyl-(1-4)-D-xylopyranose (FAE-II) [Neocallimastix sp.]; 0.0319 mM for O-5-O-(E)-feruloyl-alpha-L-arabinofuranosyl-(1-3)-O-beta-D-xylopyranosyl-(1-4)-D-xylopyranose (FAE-I) [Neocallimastix sp.]
Specific activity: 3.9 µmol/min/mg (FAE-I) [Neocallimastix sp.]; 11.2 µmol/min/mg (FAE-II) [Neocallimastix sp.]
Localisation: extracellular [Streptomyces olivochromogenes, Neocallimastix sp.]
Subunits: monomer [Streptomyces olivochromogenes]; monomer (1 * 68000, SDS-PAGE, FAE-I) [Neocallimastix sp.]; monomer (1 * 24000, SDS-PAGE, FAE-II) [Neocallimastix sp.]
Molecular weight: 24000 Da (FAE-II, denaturing and nondenaturing PAGE, gel filtration, high performance gel filtration) [Neocallimastix sp.]; 29000 Da [Streptomyces olivochromogenes]; 68000 Da (FAE-I, high-performance gel filtration) [Neocallimastix sp.]; 69000 Da (FAE-I, denaturing and nondenaturing PAGE, gel filtration) [Neocallimastix sp.]
pH optimum: 6.2 [Neocallimastix sp.]
pH range: 5.5-6.8 (FAE-I most active in this range) [Neocallimastix sp.]; 6.4-7.6 (FAE-II most active in this range) [Neocallimastix sp.]
Thermal stability: 40 °C (both FAE-I and FAE-II relatively stable) [Neocallimastix sp.]
Purification: p-coumaroyl esterase, FAE-I, FAE-II [Neocallimastix sp.]

Faulds, C.B.; Williamson, G. Purification and characterization of a ferulic acid esterase (FAE-III) from Aspergillus niger: specificity for the phenolic moiety and binding to microcrystalline cellulose (1994), Microbiology, 140, 779-787.
Organisms: Acetivibrio thermocellus, Pseudomonas fluorescens, Streptomyces olivochromogenes, Talaromyces pinophilus, Aspergillus niger
Protein: FAE-I, FAE-II, FAE-III, strain 120.49 [Aspergillus niger]
Natural substrates and products: arabinoxylans + H2O -> ferulic acid + ? (wheat bran, barley straw, maize and sugar-cane bagasse) [Aspergillus niger]; feruloyl-polysaccharide + H2O -> ferulate + polysaccharide [Aspergillus niger, Pseudomonas fluorescens, Streptomyces olivochromogenes, Acetivibrio thermocellus, Talaromyces pinophilus]; oat spelt xylan + H2O -> ferulic acid + ? [Aspergillus niger]; pectins + H2O -> ferulic acid + ? (sugar beet and spinach) [Aspergillus niger]
Substrates and products: (methyl 5-O-trans-feruloyl-alpha-L-arabinofuranoside) + H2O -> ? (chemically synthesized substrate) [Aspergillus niger]; de-starched wheat bran + H2O -> ferulic acid + ? [Aspergillus niger, Streptomyces olivochromogenes, Talaromyces pinophilus]; ferulic acid methyl ester + H2O -> ferulic acid + methanol [Aspergillus niger, Streptomyces olivochromogenes, Talaromyces pinophilus]; methyl sinapinate + H2O -> sinapic acid + methanol [Aspergillus niger, Streptomyces olivochromogenes]; methyl-3,4-dimethoxy cinnamate + H2O -> 3,4-dimethoxycinnamic acid + methanol [Aspergillus niger]; no activity against benzoate methyl esters [Streptomyces olivochromogenes]; benzoic acid methyl esters and methyl caffeate are no substrates, enzyme binds to microcrystalline cellulose [Aspergillus niger]; enzymes do not hydrolyze methyl esters of benzoic acids, vanillate and syringate [Aspergillus niger, Pseudomonas fluorescens]; p-coumaric acid methyl ester + H2O -> p-coumaric acid + methanol [Aspergillus niger, Streptomyces olivochromogenes, Talaromyces pinophilus]
KM: 1.36 mM for methyl 3,4-dimethoxycinnamate [Aspergillus niger]; 1.44 mM for methyl sinapinate [Aspergillus niger]; 2.08 mM for methyl ferulate [Aspergillus niger]
Specific activity: 0.07 µmol/min/mg (methyl p-coumarate as substrate) [Aspergillus niger]; 3 µmol/min/mg (de-starched wheat bran as substrate in absence of xylanase) [Aspergillus niger]; 31 µmol/min/mg (de-starched wheat bran as substrate in presence of xylanase) [Aspergillus niger]; 38.9 µmol/min/mg (methyl 3,4-dimethoxycinnamate as substrate) [Aspergillus niger]; 67.2 µmol/min/mg (methyl ferulate as substrate) [Aspergillus niger]; 156 µmol/min/mg (methyl sinapinate as substrate) [Aspergillus niger]
Molecular weight: 14500 Da (gel filtration, anomalous retardation of the purified enzyme) [Aspergillus niger]; 36000 Da (SDS-PAGE) [Aspergillus niger]
pH optimum: 5 [Aspergillus niger]
Temperature optimum: 55-60 °C [Aspergillus niger]
Temperature range: 20-70 °C [Aspergillus niger, Streptomyces olivochromogenes]
pH stability: 7.5 (loses activity above) [Streptomyces olivochromogenes]
Storage: 4°C, stable for at least 2 months after hydrophobic interaction chromatography [Aspergillus niger]
Names used: acetyl/ferulic acid esterase [Pseudomonas fluorescens]; cellulosome multi-enzyme complex [Acetivibrio thermocellus]

McCrae, S.I.; Leith, K.M.; Gordon, A.H.; Wood, T.M. Xylan-degrading enzyme system produced by the fungus Aspergillus awamori: isolation and characterization of a feruloyl esterase and a p-coumaroyl esterase (1994), Enzyme Microb. Technol., 16, 826-834.
Organisms: Aspergillus awamori, Aspergillus awamori IMI 142717, Aspergillus niger, Aspergillus oryzae, Aspergillus phoenicis, Fibrobacter succinogenes, Neocallimastix sp., Schizophyllum commune, Streptomyces olivochromogenes, Streptomyces viridosporus, Talaromyces pinophilus
Natural substrates and products: feruloyl xylooligosaccharide + H2O -> ferulic acid + xylooligosaccharide [Streptomyces olivochromogenes, Aspergillus oryzae, Aspergillus phoenicis, Fibrobacter succinogenes, Aspergillus awamori, Talaromyces pinophilus, Neocallimastix sp.]; feruloyl-polysaccharide + H2O -> ferulate + polysaccharide [Aspergillus niger, Streptomyces olivochromogenes, Aspergillus oryzae, Aspergillus phoenicis, Fibrobacter succinogenes, Schizophyllum commune, Aspergillus awamori, Streptomyces viridosporus, Talaromyces pinophilus, Neocallimastix sp.]; italian rye gras cell walls + H2O -> ferulic acid + p-coumaric acid + ? [Aspergillus awamori, Talaromyces pinophilus]; maize internodes + H2O -> ferulic acid + p-coumaric acid + ? [Aspergillus awamori]; oat straw + H2O -> ferulic acid + p-coumaric acid + ? [Aspergillus awamori]; wheat bran + H2O -> ferulic acid + p-coumaric acid + ? [Aspergillus niger, Aspergillus awamori]
Substrates and products: 4-nitrophenyl beta-D-glucopyranoside + H2O -> 4-nitrophenol + D-glucopyranose [Aspergillus awamori, Aspergillus awamori IMI 142717]; acetylxylan + H2O -> acetic acid + ? [Aspergillus awamori, Talaromyces pinophilus, Aspergillus awamori IMI 142717]; ferulic acid methyl ester + H2O -> ferulic acid + methanol [Aspergillus niger, Streptomyces olivochromogenes, Aspergillus awamori, Talaromyces pinophilus, Neocallimastix sp.]; unable to attack feruloylated xylan in bran [Streptomyces olivochromogenes]; O-5-O-[(E)-feruloyl]-alpha-L-arabinofuranosyl-(1-3)-O-beta-D-xylopyranosyl-(1-4)-D-xylopyranose + H2O -> ferulic acid + alpha-L-arabinofuranosyl-(1-3)-O-beta-D-xylopyranosyl-(1-4)-D-xylopyranose (FAXX) [Aspergillus awamori, Neocallimastix sp.]; p-coumaric acid methyl ester + H2O -> p-coumaric acid + methanol [Aspergillus niger, Streptomyces olivochromogenes, Aspergillus awamori, Talaromyces pinophilus]; p-nitrophenyl acetate + H2O -> p-nitrophenol + acetate [Aspergillus niger, Aspergillus awamori, Talaromyces pinophilus, Aspergillus awamori IMI 142717]; p-nitrophenyl-alpha-L-arabinofuranoside + H2O -> p-nitrophenol + alpha-L-arabinofuranose [Aspergillus awamori]; xylan polysaccharide + H2O -> ferulic acid + p-coumaric acid [Aspergillus niger, Aspergillus oryzae, Aspergillus awamori, Talaromyces pinophilus, Aspergillus awamori IMI 142717]
Inhibitors (-): Ag+ [Aspergillus awamori]; Ba2+ (inhibits feruloyl esterase, no effect on p-coumaroyl esterase) [Aspergillus awamori]; Fe2+ [Aspergillus awamori, Talaromyces pinophilus]; Hg2+ [Aspergillus awamori]; Zn2+ (inhibits feruloyl esterase, no effect on p-coumaroyl esterase) [Aspergillus awamori]
KM: 0.031 mM for methyl p-coumarate [Aspergillus awamori]; 0.14 mM for ferulic acid methyl ester [Talaromyces pinophilus]; 0.93 mM for methyl ferulate [Aspergillus awamori]; 1.86 mM for methyl ferulate [Streptomyces olivochromogenes]
Specific activity: 0.39 µmol/min/mg (p-coumaroyl) [Aspergillus awamori]; 2.5 µmol/min/mg (feruoyl esterase) [Aspergillus awamori]
Localisation: extracellular [Streptomyces olivochromogenes, Aspergillus awamori, Talaromyces pinophilus, Neocallimastix sp.]
Subunits: dimer [Aspergillus niger]
Molecular weight: 11000 Da (p-coumaroyl esterase) [Neocallimastix sp.]; 24000 Da [Neocallimastix sp.]; 29000 Da [Streptomyces olivochromogenes]; 30000 Da [Aspergillus oryzae]; 57000 Da [Talaromyces pinophilus]; 69000 Da [Neocallimastix sp.]; 75000 Da (p-coumaroyl esterase, SDS-PAGE) [Aspergillus awamori]; 112000 Da (ferruloyl esterase, SDS-PAGE) [Aspergillus awamori]; 132000 Da [Aspergillus niger]
pH optimum: 5 [Aspergillus niger]; 5 (both feruloyl esterase and p-coumaroyl esterase) [Aspergillus awamori]; 5.5 [Streptomyces olivochromogenes]; 5.5 (p-coumaroyl esterase) [Streptomyces viridosporus]; 6 [Aspergillus niger, Talaromyces pinophilus]; 6.2-7 (feruloyl esterase) [Neocallimastix sp.]; 7.5 (p-coumaroyl esterase) [Neocallimastix sp.]
pH range: 3-8.1 [Aspergillus awamori]
Temperature optimum: 50 °C [Aspergillus awamori, Neocallimastix sp.]
Temperature range: 30-60 °C [Aspergillus awamori]
Thermal stability: 50-80 °C (loses most of its activity when heated for 10 min at 70°C) [Aspergillus awamori]
Names used: xylan-degrading enzyme system [Aspergillus awamori]

Kroon, P.A.; Faulds, C.B.; Williamson, G. Purification and characterization of a novel esterase induced by growth of Aspergillus niger on sugar-beet pulp (1996), Biotechnol. Appl. Biochem., 23, 255-262.
Organisms: Aspergillus niger, Aspergillus niger CS 180, Neocallimastix sp., Schizophyllum commune, Streptomyces olivochromogenes, Streptomyces viridosporus, Talaromyces pinophilus
Natural substrates and products: arabinoxylans + H2O -> ferulic acid + ? (wheat bran, barley straw, maize and sugar-cane bagasse) [Aspergillus niger]; feruloyl-polysaccharide + H2O -> ferulate + polysaccharide [Aspergillus niger, Streptomyces olivochromogenes, Schizophyllum commune, Streptomyces viridosporus, Talaromyces pinophilus, Neocallimastix sp.]; pectins + H2O -> ferulic acid + ? (sugar beet and spinach) [Aspergillus niger]; sugar beet pulp + H2O -> ferulic acid + ? [Aspergillus niger]; wheat bran + H2O -> ferulic acid + p-coumaric acid + ? [Aspergillus niger]
Substrates and products: 5-O-(trans-feruloyl)-L-arabinofuranose + H2O -> ferulic acid + L-arabinofuranose (FAE-I, CinnAE is not active on this substrate) [Aspergillus niger]; cinnamic acid methyl ester + H2O -> cinnamic acid + methanol [Aspergillus niger, Neocallimastix sp.]; ferulic acid methyl ester + H2O -> ferulic acid + methanol [Aspergillus niger, Streptomyces olivochromogenes, Talaromyces pinophilus, Neocallimastix sp., Aspergillus niger CS 180]; methyl caffeate + H2O -> caffeic acid + methanol [Aspergillus niger]; methyl esters of sinapic or 3,4-dimethoxycinnamic acids and methyl esters of the benzoic acids vanillic acid and syringic acid are no substrates, FAE-I is not active on p-nitrophenyl acetate [Aspergillus niger, Aspergillus niger CS 180]; O-5-O-(trans-feruloyl)-alpha-L-arabinofuranosyl-(1-3)-O-beta-D-xylopyranosyl-(1-4)-D-xylopyranose + H2O -> ferulic acid + alpha-L-arabinofuranosyl-(1-3)-O-beta-D-xylopyranosyl-(1-4)-D-xylopyranose [Aspergillus niger]; O-5-O-(trans-p-coumaroyl)-alpha-L-arabinofuranosyl-(1-3)-O-beta-D-xylopyranosyl-(1-4)-D-xylopyranose + H2O -> p-coumaric acid + alpha-L-arabinofuranosyl-(1-3)-O-beta-D-xylopyranosyl-(1-4)-D-xylopyranose [Aspergillus niger]; p-coumaric acid methyl ester + H2O -> p-coumaric acid + methanol [Aspergillus niger, Streptomyces olivochromogenes, Talaromyces pinophilus, Aspergillus niger CS 180]; p-nitrophenyl acetate + H2O -> p-nitrophenol + acetate [Aspergillus niger, Talaromyces pinophilus, Aspergillus niger CS 180]; p-nitrophenyl butyrate + H2O -> p-nitrophenol + butyric acid [Aspergillus niger, Aspergillus niger CS 180]
Inhibitors (-): aminoethylbenzenesulfonylfluoride [Aspergillus niger]
Specific activity: 1.63 µmol/min/mg (p-nitrophenyl butyrate) [Aspergillus niger]; 1.91 µmol/min/mg (p-nitrophenyl butyrate) [Aspergillus niger]; 22.4 µmol/min/mg (methyl ferulate as substrate) [Aspergillus niger]; 84.2 µmol/min/mg (methyl p-coumarate as substrate) [Aspergillus niger]; 96.9 µmol/min/mg (methyl caffeate as substrate) [Aspergillus niger]
Subunits: dimer (2 * 75800, CinnAE, SDS-PAGE) [Aspergillus niger]
Molecular weight: 75800 Da (2 * 75800, CinnAE, SDS-PAGE) [Aspergillus niger]; 132000 Da (FAE-I) [Aspergillus niger]; 145000 Da (CinnAE, gel filtration) [Aspergillus niger]
pH optimum: 6 [Talaromyces pinophilus]; 6 (methyl caffeate as substrate) [Aspergillus niger]
Temperature range: 20-70 °C [Aspergillus niger, Streptomyces olivochromogenes]

Donaghy, J.; McKay, A.M. Purification and characterization of a feruloyl esterase from the fungus Penicillium expansum (1997), J. Appl. Microbiol., 83, 718-726.
Organisms: Aspergillus niger, Fibrobacter succinogenes, Neocallimastix sp., Penicillium expansum, Schizophyllum commune, Streptomyces olivochromogenes, Talaromyces pinophilus
Natural substrates and products: feruloyl-polysaccharide + H2O -> ferulate + polysaccharide [Aspergillus niger, Streptomyces olivochromogenes, Fibrobacter succinogenes, Schizophyllum commune, Penicillium expansum, Talaromyces pinophilus, Neocallimastix sp.]; italian rye gras cell walls + H2O -> ferulic acid + p-coumaric acid + ? [Penicillium expansum, Talaromyces pinophilus]; pectins + H2O -> ferulic acid + ? (sugar beet and spinach) [Aspergillus niger, Penicillium expansum]; wheat bran + H2O -> ferulic acid + p-coumaric acid + ? [Aspergillus niger, Penicillium expansum]
Substrates and products: 2-nitrophenyl acetate + H2O -> 2-nitrophenol + acetate [Penicillium expansum]; 2-O-5-O-(trans-feruloyl)-beta-L-arabinofuranosyl-D-xylopyranose + H2O -> ferulic acid + 2-O-beta-L-arabinofuranosyl-D-xylopyranose (FAX) [Penicillium expansum]; ferulic acid methyl ester + H2O -> ferulic acid + methanol [Aspergillus niger, Streptomyces olivochromogenes, Penicillium expansum, Talaromyces pinophilus, Neocallimastix sp.]; methyl caffeate + H2O -> caffeic acid + methanol [Aspergillus niger, Penicillium expansum]; methyl coumarate + H2O -> coumaric acid + methanol [Penicillium expansum]; no activity on methyl sinapinate, methyl syringate, methyl vanillate, p-nitrophenyl-alpha-L-arabinofuranoside, p-nitrophenyl-beta-D-xylopyranoside, oat spelt xylan, sodium polypectate and citrus pectin [Penicillium expansum]; O-5-O-[(E)-feruloyl]-alpha-L-arabinofuranosyl-(1-3)-O-beta-D-xylopyranosyl-(1-4)-D-xylopyranose + H2O -> ferulic acid + alpha-L-arabinofuranosyl-(1-3)-O-beta-D-xylopyranosyl-(1-4)-D-xylopyranose (FAXX) [Penicillium expansum, Neocallimastix sp.]; O-5-O-[(E)-p-coumaroyl]-alpha-L-arabinofuranosyl-(1-3)-O-beta-D-xylopyranosyl-(1-4)-D-xylopyranose + H2O -> p-coumaric acid + alpha-L-arabinofuranosyl-(1-3)-O-beta-D-xylopyranosyl-(1-4)-D-xylopyranose (PAXX) [Penicillium expansum, Neocallimastix sp.]; p-nitrophenyl butyrate + H2O -> p-nitrophenol + butyric acid [Aspergillus niger, Penicillium expansum]; xylan polysaccharide + H2O -> ferulic acid + p-coumaric acid [Aspergillus niger, Penicillium expansum, Talaromyces pinophilus]
Metals and ions: Fe3+ (1 mM, residual activity 112%) [Penicillium expansum]
Inhibitors (-): Cu2+ [Penicillium expansum, Talaromyces pinophilus]
KM: 2.6 mM for methyl ferulate [Penicillium expansum]; 2.9 mM for methyl coumarate (p-coumaroyl esterase) [Penicillium expansum]
Specific activity: 3.2 µmol/min/mg (PAXX as substrate) [Penicillium expansum]; 5.3 µmol/min/mg (2-O-5-O-(transferuloyl)-beta-L-arabinofuranosyl-D-xylopyranose as substrate) [Penicillium expansum]; 8.06 µmol/min/mg (methyl caffeate as substrate) [Penicillium expansum]; 9.6 µmol/min/mg (FAXX as substrate) [Penicillium expansum]; 10.3 µmol/min/mg (methyl coumarate as substrate) [Penicillium expansum]; 12.7 µmol/min/mg (o-nitrophenol acetate as substrate) [Penicillium expansum]; 14.4 µmol/min/mg (feruloyl/p-coumaroyl esterase, methyl ferulate as substrate) [Penicillium expansum]
Localisation: extracellular [Streptomyces olivochromogenes, Penicillium expansum, Talaromyces pinophilus, Neocallimastix sp.]
Molecular weight: 57500 Da (gel filtration, denaturing PAGE) [Penicillium expansum]; 65000 Da (gel filtration, non-denaturing PAGE) [Penicillium expansum]
pH range: 5.6 [Penicillium expansum]
Temperature optimum: 37 °C [Penicillium expansum]
Storage: -20°C, approximately 78% activity retained after storage for 2 months [Penicillium expansum]
Application: nutrition (enzymes capable of cleaving phenolic acid-ester cross-linkages may find applications in the food industry, they may enable enhanced extraction of plant material and the textural modification of food products, for example baking and other food processing industries, animal nutrition may benefit from the use of phenolic acid esterases) [Penicillium expansum]

De Vries, R.P.; Michelsen, B.; Poulsen, C.H.; Kroon, P.A.; van den Heuvel, R.H.; Faulds, C.B.; Williamson, G.; van den Hombergh, J.P.; Visser, J. The faeA genes from Aspergillus niger and Aspergillus tubingensis encode ferulic acid esterases involved in degradation of complex cell wall polysaccharides (1997), Appl. Environ. Microbiol., 63, 4638-4644.
Organisms: Aspergillus niger, Aspergillus niger N402, Aspergillus tubingensis, Butyrivibrio fibrisolvens
Protein: and strain NW219 [Aspergillus niger, Aspergillus niger N402]
Natural substrates and products: arabinoxylans + H2O -> ferulic acid + ? [Aspergillus niger, Aspergillus tubingensis, Aspergillus niger N402]; feruloyl-polysaccharide + H2O -> ferulate + polysaccharide [Aspergillus niger, Butyrivibrio fibrisolvens, Aspergillus tubingensis, Aspergillus niger N402]; sugar beet pectin + H2O -> ferulic acid + ? [Aspergillus tubingensis]
Substrates and products: ferulic acid methyl ester + H2O -> ferulic acid + methanol [Aspergillus niger, Aspergillus tubingensis, Aspergillus niger N402]
KM: 0.72 mM for methyl ferulate (FAE-III) [Aspergillus niger]; 0.76 mM for methyl ferulate (recombinant FAEA) [Aspergillus niger]
Molecular weight: 29740 Da (FAEA, mass spectrometry) [Aspergillus tubingensis]; 29740 Da (FAE-III, mass spectrometry) [Aspergillus niger]; 36000 Da [Aspergillus tubingensis]; 36000 Da (FAE-III) [Aspergillus niger]; 36000 Da (FAEA) [Aspergillus niger]
pH optimum: 5 [Aspergillus niger, Aspergillus tubingensis]
Temperature optimum: 55-60 °C (FAE-III) [Aspergillus niger]; 60 °C [Aspergillus niger, Aspergillus tubingensis]
Cloning: gene cinI, coding for cinnamoyl esterase [Butyrivibrio fibrisolvens]; PCR cloning and sequence analysis, gene faeA encoding ferulic acid esterase cloned, the gene product FAEA overexpressed in wild-type Aspergillus tubingensis and protease-deficient Aspergillus niger mutant, gene product is identical with Aspergillus niger FAE-III [Aspergillus niger, Aspergillus tubingensis]
Purification: recombinant gene product [Aspergillus tubingensis]